keratan sulfotransferase
EC 2.8.2.21
Class: Transferases > Transferring sulfur-containing groups > Sulfotransferases
Systematic name: 3'-phosphoadenylyl-sulfate:keratan 6'-sulfonotransferase
Also called: 3'-phosphoadenylyl keratan sulfotransferase; keratan sulfate sulfotransferase; 3'-phosphoadenylylsulfate:keratan sulfotransferase; 3'-phosphoadenylyl-sulfate:keratan 6'-sulfotransferase

## Reaction
- 3'-phosphoadenylyl sulfate + keratan = adenosine 3',5'-bisphosphate + keratan 6'-sulfate

## Reactions in KEGG
- 3'-Phosphoadenylyl sulfate + Keratan sulfate <=> Adenosine 3',5'-bisphosphate + Keratan sulfate (R03553)

## Substrates
- 3'-phosphoadenylyl sulfate; keratan

## Products
- adenosine 3',5'-bisphosphate; keratan 6'-sulfate

## Pathways
- Glycosaminoglycan biosynthesis - keratan sulfate (map00533)

## Comment
- Sulfation takes place at the 6-position of galactosyl and N-acetylglucosaminyl residues in keratan, a proteoglycan. Not identical with EC 2.8.2.5 (chondroitin 4-sulfotransferase), EC 2.8.2.6 (choline sulfotransferase) or EC 2.8.2.17 (chondroitin 6-sulfotransferase).

## Orthologs
- keratan sulfate 6-sulfotransferase 1 (CHST1, K01022): human CHST1

## History
- EC 2.8.2.21 created 1989

## References
- Ruter ER and Kresse H. Partial purification and characterization of 3'-phosphoadenylylsulfate:keratan sulfate sulfotransferases. J Biol Chem 259:11771-6 (1984) PMID:6592165
